Organism: Homo sapiens
Source: TRRUST v2
Content: regulatory links found by sentence-based text mining and checked by hand

Activated targets (9):
- VEGFA (vascular endothelial growth factor A): PMID 19509297, 22641097
- LGALS3 (galectin 3): PMID 19020999
- MMP13 (matrix metallopeptidase 13): PMID 15564063
- VEGFC (vascular endothelial growth factor C): PMID 22641097
- TWIST1 (twist family bHLH transcription factor 1): PMID 22641097
- SNAI2 (snail family transcriptional repressor 2): PMID 22641097
- SNAI3 (snail family transcriptional repressor 3): PMID 22641097
- ELANE (elastase, neutrophil expressed): PMID 14594802
- MMP2 (matrix metallopeptidase 2): PMID 22641097

Targets reported both ways (1):
- IBSP (integrin binding sialoprotein): PMID 16000302, 17956871, 23485603

Targets, direction not stated (9):
- LRP5 (LDL receptor related protein 5): PMID 21542013
- SP7 (Sp7 transcription factor): PMID 18331818
- PIP (prolactin induced protein): PMID 21809344
- KLK3 (kallikrein related peptidase 3): PMID 16237704
- IHH (Indian hedgehog signaling molecule): PMID 21328448
- PLAU (plasminogen activator, urokinase): PMID 18331818
- PTH (parathyroid hormone): PMID 11814673
- AR (androgen receptor): PMID 24648349
- ESR1 (estrogen receptor 1): PMID 17350616

Transcription factor: RUNX2 (RUNX family transcription factor 2)
